Transport systems of one family in the Transporter Classification Database (β-Barrel Porins).

Putative porin of 231 aas
Example: PP of Coraliomargarita akajimensis [Verrucomicrobia]
Substrates: molecule
Protein: D5ER08 - Putative uncharacterized protein - Coraliomargarita akajimensis (strain DSM 45221 / IAM 15411 / JCM 23193 / KCTC 12865)

Putative porin of 258 aas
Example: PP of Shewanella sediminis [Proteobacteria]
Substrates: molecule
Protein: A8FPI4 - Uncharacterized protein - Shewanella sediminis (strain HAW-EB3) - 1 TMS

Putative porin of 269 aas
Example: PP of Pseudoalteromonas haloplanktis [Proteobacteria]
Substrates: molecule
Protein: Q3IGF5 - Putative uncharacterized protein - Pseudoalteromonas haloplanktis (strain TAC 125) - 1 TMS

Putative porin of 221 aas
Example: PP of Hyphomonas neptunium [Proteobacteria]
Substrates: molecule
Protein: Q0C3J5 - Uncharacterized protein - Hyphomonas neptunium (strain ATCC 15444) - 1 TMS

Putative porin of 259 aas
Example: PP of Akkermansia muciniphila [Verrucomicrobia]
Substrates: molecule
Protein: B2UQC7 - Putative uncharacterized protein - Akkermansia muciniphila (strain ATCC BAA-835) - 1 TMS

Putative porin of 244 aas
Example: PP of Desulfocapsa sulfexigens [Proteobacteria]
Substrates: molecule
Protein: M1PDZ7 - Uncharacterized protein - Desulfocapsa sulfexigens (strain DSM 10523 / SB164P1) - 1 TMS

Putative porin of 227 aas and 1 N-terminal TMS
Example: PP of Bdellovibrio bacteriovorus
Substrates: molecule
Protein: BD_RS14890 (Q6MIB3) - Uncharacterized protein - Bdellovibrio bacteriovorus (strain ATCC 15356 / DSM 50701 / NCIB 9529 / HD100) - 1 TMS

The entry described above is The Proteobacterial/Verrucomicrobial Porin (PVP) Family (TC 1.B.71).